RHEA:61888: diosgenin + UDP-alpha-D-glucose = diosgenin 3-O-beta-D-glucoside + UDP + H(+)

Left side:
- diosgenin: CHEBI:4629; formula C27H42O3, charge 0; SMILES C[C@@H]1CC[C@@]2(OC1)O[C@H]1C[C@H]3[C@@H]4CC=C5C[C@@H](O)CC[C@]5(C)[C@H]4CC[C@]3(C)[C@H]1[C@@H]2C
- UDP-alpha-D-glucose [UDP-α-D-glucose(2−)]: CHEBI:58885; formula C15H22N2O17P2, charge -2; SMILES O=c1ccn([C@@H]2O[C@H](COP(=O)([O-])OP(=O)([O-])O[C@H]3O[C@H](CO)[C@@H](O)[C@H](O)[C@H]3O)[C@@H](O)[C@H]2O)c(=O)[nH]1
Right side:
- diosgenin 3-O-beta-D-glucoside [diosgenin 3-O-β-D-glucoside]: CHEBI:74020; formula C33H52O8, charge 0; SMILES C[C@@H]1CC[C@@]2(OC1)O[C@H]1C[C@H]3[C@@H]4CC=C5C[C@@H](O[C@@H]6O[C@H](CO)[C@@H](O)[C@H](O)[C@H]6O)CC[C@]5(C)[C@H]4CC[C@]3(C)[C@H]1[C@@H]2C
- UDP [UDP(3−)]: CHEBI:58223; formula C9H11N2O12P2, charge -3; SMILES O=c1ccn([C@@H]2O[C@H](COP(=O)([O-])OP(=O)([O-])[O-])[C@@H](O)[C@H]2O)c(=O)[nH]1
- H(+) [hydron]: CHEBI:15378; formula H, charge 1; SMILES [H+]
Reaction SMILES (left to right): [H][C@@]12C/C=C3/C[C@@H](O)CC[C@]3(C)[C@@]1([H])CC[C@@]1(C)[C@@]2([H])C[C@]2([H])O[C@]3(CC[C@@H](C)CO3)[C@@H](C)[C@]12[H].O=C1C=CN([C@@H]2O[C@H](COP(=O)([O-])OP(=O)([O-])O[C@H]3O[C@H](CO)[C@@H](O)[C@H](O)[C@H]3O)[C@@H](O)[C@H]2O)C(=O)N1>>[H][C@@]12CC=C3C[C@@H](O[C@@H]4O[C@H](CO)[C@@H](O)[C@H](O)[C@H]4O)CC[C@]3(C)[C@@]1([H])CC[C@@]1(C)[C@@]2([H])C[C@]2([H])O[C@]3(CC[C@@H](C)CO3)[C@@H](C)[C@]12[H].O=C1C=CN([C@@H]2O[C@H](COP(=O)([O-])OP(=O)([O-])[O-])[C@@H](O)[C@H]2O)C(=O)N1.[H+]
Status: approved, chemically balanced.
Gene Ontology function: GO:0016906 sterol 3-beta-glucosyltransferase activity
Specific form of: a sterol + UDP-alpha-D-glucose = a sterol 3-beta-D-glucoside + UDP + H(+) (RHEA:22724)

Enzymes curated in Swiss-Prot (1 proteins, 1 organisms):
- Solanum aculeatissimum (Dutch eggplant) (Solanum khasianum): GT4A, Nuatigenin 3-beta-glucosyltransferase (Q5H861; physiological direction left-to-right; experimental; PMID:15821879)

Literature: PMID:17293176, PMID:15821879
